Classic arginine–nitric oxide synthase–nitric oxide pathway
Nitrite in pulmonary arterial hypertension: therapeutic avenues in the setting of dysregulated arginine/nitric oxide synthase signalling. Brian S. Zuckerbraun, et al. Cardiovasc Res. 2011 Feb 15;89(3):542-552. PMC3028978, F1

The classic arginine–nitric oxide synthase–nitric oxide pathway. This figure illustrates the ‘classic’ nitric oxide pathway and both cyclic guanosine monophosphate-dependent and -independent signalling. Furthermore, the figure highlights the multiple levels of this pathway that can be taken advantage of for therapeutic benefit. One strategy is to increase nitric oxide synthase substrate availability via l-arginine supplementation or arginase inhibitors. Alternative strategies are to increase nitric oxide synthase enzymes via gene or protein therapy as well as direct deliver of nitric oxide gas via inhalation or pharmacological donors. Additionally, therapeutics take advantage of cyclic guanosine monophosphate-dependent signalling including phosphodiesterase inhibitors, such as sildenafil, and the direct guanylate cyclase activators such as riociguat.
